Kim2021 - Development of a Genome-Scale Metabolic Model and Phenome Analysis of the Probiotic Escherichia coli Strain Nissle 1917 (BioModels BIOMD0000001062): Porphyrin and chlorophyll metabolism
Organism: Escherichia coli
21 reactions and 21 genes.
The model assigns no subsystems; reactions are grouped by the KEGG pathway of their KEGG reaction, so a group may be only a fragment of its pathway.

1. Ferrochelatase (FCLT), EC 4.99.1.1
   Fe2+ + Protoporphyrin → 2 H+ + Protoheme  (cytosol)
   Genes: hemH or yfeX or efeB
   Rhea 22585, 22586; KEGG R00310; MetaNetX MNXR99471

2. Heme O synthase (HEMEOS), EC 2.5.1.-
   Protoheme + Farnesyl diphosphate + H2O → Heme O + Diphosphate  (cytosol)
   Genes: cyoE
   Rhea 28073, 28070; KEGG R07411; MetaNetX MNXR100596

3. Adenosyl cobinamide kinase (ADOCBIK), EC 2.7.1.156
   Adenosyl cobinamide + ATP → Adenosyl cobinamide phosphate + ADP + H+  (cytosol)
   Genes: cobU
   KEGG R05221; MetaNetX MNXR95465

4. Adenosyl cobinamide phosphate guanyltransferase (ACBIPGT), EC 2.7.7.62
   Adenosyl cobinamide phosphate + GTP + H+ → Adenosine-GDP-cobinamide + Diphosphate  (cytosol)
   Genes: cobU
   Rhea 22712, 22715; KEGG R05222; MetaNetX MNXR95216

5. Adenosylcobalamin 5'-phosphate synthase (ADOCBLS), EC 2.7.8.26
   Adenosine-GDP-cobinamide + N1-(alpha-D-ribosyl)-5,6-dimethylbenzimidazole → Adenosylcobalamin + GMP + H+  (cytosol)
   Genes: cobS
   KEGG R05223; MetaNetX MNXR95469

6. Cob(I)alamin adenosyltransferase (CBLAT), EC 2.5.1.17
   ATP + Cob(I)alamin + H+ ⇌ Adenosylcobalamin + Inorganic triphosphate  (cytosol)
   Genes: btuR
   KEGG R01492; MetaNetX MNXR96476

7. Ferroxidase (FEROpp), EC 1.16.3.1
   4 Fe2+ + 4 H+ + O2 → 4 Iron (Fe3+) + 2 H2O  (periplasm)
   Genes: cueO or bfr
   Rhea 11437, 11149; KEGG R00078; MetaNetX MNXR99561

8. Nicotinate-nucleotide dimethylbenzimidazole phosphoribosyltransferase (NNDMBRT), EC 2.4.2.21
   5,6-Dimethylbenzimidazole + Nicotinate D-ribonucleotide → N1-(5-Phospho-alpha-D-ribosyl)-5,6-dimethylbenzimidazole + H+ + Nicotinate  (cytosol)
   Genes: cobT
   Rhea 11196, 11197; KEGG R04148; MetaNetX MNXR101979

9. Alpha-ribazole 5-phosphate phosphatase (RZ5PP), EC 3.1.3.73
   N1-(5-Phospho-alpha-D-ribosyl)-5,6-dimethylbenzimidazole + H2O → N1-(alpha-D-ribosyl)-5,6-dimethylbenzimidazole + Phosphate  (cytosol)
   Genes: cobC
   Rhea 24457, 24456; KEGG R04594; MetaNetX MNXR104116

10. Sirohydrochlorin dehydrogenase (NAD) (SHCHD2), EC 1.3.1.76
   Dihydrosirohydrochlorin + Nicotinamide adenine dinucleotide → Sirohydrochlorin + H+ + Nicotinamide adenine dinucleotide - reduced  (cytosol)
   Genes: cysG
   Rhea 15613, 15614; KEGG R03947; MetaNetX MNXR104373

11. Sirohydrochlorin ferrochelatase (SHCHF), EC 4.99.1.4
   Fe2+ + Sirohydrochlorin → Siroheme + 3 H+  (cytosol)
   Genes: cysG
   Rhea 24360, 24361; KEGG R02864; MetaNetX MNXR104375

12. Coproporphyrinogen oxidase (O2 required) (CPPPGO), EC 1.3.3.3
   Coproporphyrinogen III + O2 + 2 H+ → Protoporphyrinogen IX + 2 CO2 + 2 H2O  (cytosol)
   Genes: hemF
   Rhea 18257, 18258; KEGG R03220; MetaNetX MNXR96880

13. Uroporphyrinogen-III synthase (UPP3S), EC 4.2.1.75
   Hydroxymethylbilane → Uroporphyrinogen III + H2O  (cytosol)
   Genes: hemD
   Rhea 18966, 18968; KEGG R03165; MetaNetX MNXR105139

14. Uroporphyrinogen decarboxylase (uroporphyrinogen III) (UPPDC1), EC 4.1.1.37
   4 H+ + Uroporphyrinogen III → 4 CO2 + Coproporphyrinogen III  (cytosol)
   Genes: hemE
   Rhea 19868, 19865; KEGG R03197; MetaNetX MNXR105140

15. Oxygen Independent coproporphyrinogen-III oxidase (CPPPGO2), EC 1.3.98.3, 1.3.99.22
   2 S-Adenosyl-L-methionine + Coproporphyrinogen III → 2 5'-Deoxyadenosine + 2 CO2 + 2 L-Methionine + Protoporphyrinogen IX  (cytosol)
   Genes: hemN
   Rhea 15425, 15427; KEGG R06895; MetaNetX MNXR96881

16. Uroporphyrinogen methyltransferase (UPP3MT), EC 2.1.1.107
   2 S-Adenosyl-L-methionine + Uroporphyrinogen III → 2 S-Adenosyl-L-homocysteine + Dihydrosirohydrochlorin + H+  (cytosol)
   Genes: cysG
   Rhea 32462, 32461; KEGG R03194; MetaNetX MNXR105137

17. Glutamyl-tRNA synthetase (GLUTRS), EC 6.1.1.17, 6.1.1.24
   TRNA (Glu) + ATP + L-Glutamate → L-Glutamyl-tRNA(Glu) + AMP + Diphosphate  (cytosol)
   Genes: gltX
   KEGG R05578; MetaNetX MNXR100295

18. Glutamyl-tRNA reductase (GLUTRR), EC 1.2.1.70
   L-Glutamyl-tRNA(Glu) + H+ + Nicotinamide adenine dinucleotide phosphate - reduced → L-Glutamate 1-semialdehyde + Nicotinamide adenine dinucleotide phosphate + TRNA (Glu)  (cytosol)
   Genes: hemA
   KEGG R04109; MetaNetX MNXR100294

19. Glutamate-1-semialdehyde aminotransferase (G1SAT), EC 5.4.3.8
   L-Glutamate 1-semialdehyde ⇌ 5-Amino-4-oxopentanoate  (cytosol)
   Genes: hemL
   Rhea 14265, 14267; KEGG R02272; MetaNetX MNXR99850

20. Porphobilinogen synthase (PPBNGS), EC 4.2.1.24
   2 5-Amino-4-oxopentanoate → Porphobilinogen + 2 H2O + H+  (cytosol)
   Genes: hemB
   Rhea 24064, 24066; KEGG R00036; MetaNetX MNXR103095

21. Hydroxymethylbilane synthase (HMBS), EC 2.5.1.61, 4.3.1.8
   H2O + 4 Porphobilinogen → Hydroxymethylbilane + 4 Ammonium  (cytosol)
   Genes: hemC
   Rhea 13187, 13186; KEGG R00084; MetaNetX MNXR100658